Caption: Potential treatment options for COPD based on gut-lung axis: FMT, Probiotics, Diet, and Naturopathy (Created with Biorender.com). FMT can reshape the structure of the gut microbiota, improve airway inflammation and emphysema in COPD mice, and in particular, the lipopolysaccharide of P. goldsteinii exerts an anti-inflammatory effect by acting as an antagonist of the toll-like receptor 4 signaling pathway; Probiotic strains can relieve respiratory symptoms, reduce lung inflammation and improve lung function through various mechanisms such as regulating the balance of cytokines, increasing the level of short-chain fatty acids, and affecting the immune signaling pathway; Dietary factors play a significant role in COPD, especially the intake of antioxidant nutrients, and they mainly affect the progression of COPD through the mechanisms of inflammation regulation (such as ω-3 fatty acids and flavonoids regulating the inflammatory response) and oxidative stress (such as vitamin C and vitamin E scavenging free radicals); Active compounds derived from Chinese herbal medicines and other natural sources can regulate the gut microbiota, enhance the gut barrier, inhibit inflammation-related signaling pathways, and improve oxidative stress to alleviate the symptoms of COPD
Paper: Chronic obstructive pulmonary disease: in-depth analysis of microbiota association and innovative prevention and treatment approaches from the gut-lung axis perspective. Yubo Wang, et al. Front Immunol. 2025;16(NA). PMC12343604, F2
Pathway figure: Treatment options for COPD based on gut-lung axis: FMT, Probiotics, Diet, and Naturopathy (Created with Biorender
